Pathway: glycogen biosynthesis
Organism: Thermosynechococcus vestitus (strain NIES-2133 / IAM M-273 / BP-1)

Class: Glycan biosynthesis

Member: Glycogen synthase, gene glgA (tll0763), UniProt Q8DKU2, EC 2.4.1.21
  [(1->4)-alpha-D-glucosyl](n) + ADP-alpha-D-glucose = [(1->4)-alpha-D-glucosyl](n+1) + ADP + H(+) [RHEA:18189]
  Evidence for the pathway: by sequence model
Member: 1,4-alpha-glucan branching enzyme GlgB, gene glgB (tll0578), UniProt Q8DLB8, EC 2.4.1.18
  Transfers a segment of a (1->4)-alpha-D-glucan chain to a primary hydroxy group in a similar glucan chain.
  Function: Catalyzes the formation of the alpha-1,6-glucosidic linkages in glycogen by scission of a 1,4-alpha-linked oligosaccharide from growing alpha-1,4-glucan chains and the subsequent attachment of the oligosaccharide to the alpha-1,6 position.
  Evidence for the pathway: by sequence model
